Mandelic acid Drug Metabolism Action Pathway (SMP0144941)

Organism: Homo sapiens
Category: Drug Action

Compounds and other labels in the diagram:
Mandelic acid